MNXR196111: reaction in the MetaNetX namespace

Reaction: 2 2,2',6,6'-Tetranitro-4,4'-azoxytoluene (MNXM1364129) + 4 H2O (WATER) = 4 4-hydroxylamino-2,6-dinitrotoluene (MNXM1803) + O2 (MNXM735438)
Mass and charge balanced.
Compounds:
- 2,2',6,6'-Tetranitro-4,4'-azoxytoluene (MNXM1364129; keggC:C16413), C14H10N6O9, charge 0, SMILES CC1=C([N+](=O)[O-])C=C(/N=[N+](\[O-])C2=CC([N+](=O)[O-])=C(C)C([N+](=O)[O-])=C2)C=C1[N+](=O)[O-]
- H2O (WATER; mnx:WATER), H2O, charge 0, SMILES [H]O[H]
- 4-hydroxylamino-2,6-dinitrotoluene (MNXM1803; chebi:20408), C7H7N3O5, charge 0, SMILES CC1=C([N+](=O)[O-])C=C(NO)C=C1[N+](=O)[O-]
- O2 (MNXM735438; chebi:15379), O2, charge 0, SMILES O=O

The same reaction in each source database:
- KEGG R08020: 4 4-Hydroxylamino-2,6-dinitrotoluene + Oxygen <=> 2 2,2',6,6'-Tetranitro-4,4'-azoxytoluene + 4 H2O
